Sterol transport and phosphatidylinositol 4-phosphate transfer between endoplasmic reticulum and Golgi membranes

Organism: Plasmodium falciparum 3D7
Source: Malaria Parasite Metabolic Pathways (MPMP)

Proteins in the map:
- Kes1: PF3D7_1131800 (oxysterol-binding protein, putative)
- PiK1 (EC 2.7.1.67): PF3D7_0311300 (phosphatidylinositol 3- and 4-kinase, putative); PF3D7_0419900 (phosphatidylinositol 4-kinase, putative); PF3D7_0509800 (phosphatidylinositol 4-kinase beta)
- Sac1 (EC 3.1.3.56): PF3D7_1354200 (phosphoinositide phosphatase sac1)
- Sec14: PF3D7_0626400 (CRAL/TRIO /Sec14 domain containing protein); PF3D7_0629900 (cral/trio domain-containing protein, putative)

Category: Biochemistry > Lipid metabolism
